Pathway figure: Notch signaling pathway, including targets and drugs that could be employed to inhibit it
Paper: Therapeutic Targeting of Signaling Pathways Related to Cancer Stemness. Asunción Espinosa-Sánchez, et al. Front Oncol. 2020;10:1533. PMC7479251, F4
Automatic matches of the figure's words to Homo sapiens gene names (unchecked): DLL1, DLL3, JAG2, JAG1, DLL4, RBPJ
